E3 ubiquitin ligase-dependent and E3 ligase-independent roles of Rad18 in tolerance of bulky DNA lesions (left) and replication-associated DSB (right)
Rad18 E3 ubiquitin ligase activity mediates Fanconi anemia pathway activation and cell survival following DNA topoisomerase 1 inhibition. Komaraiah Palle, et al. Cell Cycle. 2011 May 15;10(10):1625-1638. PMC3127162, F8

E3 ubiquitin ligase-dependent and E3 ligase-independent roles of Rad18 in tolerance of bulky DNA lesions (left) and replication-associated DSB (right). In response to bulky lesions such as UV-induced CPD, Rad18 associates with and chaperones polη to sites of replication stalling in an E3 ligase-independent manner. At the stalled replication fork Rad18 monoubiquitinates PCNA facilitating stable engagement of TLS polymerases with the DNA replication machinery, enabling lesion bypass and DNA damage tolerance. In response to replication-induced DSB, Rad18 associates with Rad51C and facilitates HR in an E3 ligase-independent manner, as demonstrated by Huang et al. Additionally, DSB-induced FA pathway activation and DNA damage tolerance requires Rad18 E3 ligase activity (this study).

Candidate Homo sapiens genes, from OCR of the figure and alias matching: TOP1, RAD18, POLN, RAD51C, FANCD2
